Fatty acid biosynthesis in Granulibacter bethesdensis (strain ATCC BAA-1260 / CGDNIH1)

Class: Lipid metabolism

Member: Acyl carrier protein, gene acpP (GbCGDNIH1_2209), UniProt Q0BPZ5
  Location: Cytoplasm
  Function: Carrier of the growing fatty acid chain in fatty acid biosynthesis.
  Evidence for the pathway: by sequence model
Member: Beta-ketoacyl-[acyl-carrier-protein] synthase III, gene fabH (GbCGDNIH1_1014), UniProt Q0BTE0, EC 2.3.1.180
  malonyl-[ACP] + acetyl-CoA + H(+) = 3-oxobutanoyl-[ACP] + CO2 + CoA [RHEA:12080]
  Location: Cytoplasm
  Evidence for the pathway: by sequence model
